Data on one enzyme class from the literature (BRENDA)
Reaction: malonyl-CoA + biochanin A 7-O-beta-D-glucoside = CoA + biochanin A 7-O-(6-O-malonyl-beta-D-glucoside)

Natural substrates and products:
- last step in biosynthesis of flavonoid glycosides; Petroselinum crispum [Matern 1981]
- apigenin 7-O-apiosylglucoside + malonyl-CoA -> apigenin 7-O-apiosylglucoside -6''-O-malonylester + CoA; Petroselinum crispum [Matern 1981]
- apigenin 7-O-apiosylglucoside + malonyl-CoA -> apigenin 7-O-apiosylglucoside -6''-O-malonylester + CoA (i.e. apiin); Cicer arietinum [Koester 1984]

Substrates and products:
- 4-hydroxy-2,5-dichlorophenoxyacetic acid glucoside and 4-methylumbelliferyl glucoside are not accepted as substrate; Petroselinum crispum [Matern 1983]
- IMaT1 prefers to use malonyl-CoA, rather than acetyl CoA, as an acyl donor to convert only isoflavone 7-O-glucosides, but not other flavonoid glucosides; Glycine max [Ahmad 2017]
- isoflavones with the glucosyl substituent in position 4' don't act as acceptors; Cicer arietinum [Koester 1984]
- succinyl-CoA can replace malonyl-CoA with lower activity; Cicer arietinum [Koester 1984]
- apigenin 7-O-glucoside + malonyl-CoA -> CoA + apigenin 7-O-glucoside 6''-O-malonylester; Petroselinum crispum, Cicer arietinum [Matern 1983, Koester 1984]
- apigenin 7-O-glucoside + malonyl-CoA -> CoA + apigenin 7-O-glucoside 6''-O-malonylester (88% of the activity with apiin); Petroselinum crispum [Matern 1981]
- apiin + malonyl-CoA -> apigenin 7-O-apiosylglucoside -6''-O-malonylester + malonyl-CoA (i.e. apigenin 7-O-apiosylglucoside, best substrate); Petroselinum crispum [Matern 1981]
- diosmetin 7-O-glucoside + malonyl-CoA -> CoA + diosmetin 7-O-glucoside 6''-O-malonylester (72% of the activity with apiin); Petroselinum crispum [Matern 1981]
- isorhamnetin 3-O-glucoside + malonyl-CoA -> CoA + isorhamnetin 3-O-glucoside 6''-O-malonylester (11% of the activity with apiin); Petroselinum crispum [Matern 1981]
- isorhamnetin 7-O-glucoside + malonyl-CoA -> CoA + isorhamnetin 7-O-glucoside 6''-O-malonylester (12% of the activity with apiin); Petroselinum crispum [Matern 1981]
- kaempferol 3-O-glucoside + malonyl-CoA -> CoA + kaempferol 3-O-glucoside 6''-O-malonylester (15% of the activity with apiin); Petroselinum crispum [Matern 1981]
- luteolin 7-O-glucoside + malonyl-CoA -> CoA + luteolin 7-O-glucoside 6''-O-malonylester; Cicer arietinum [Koester 1984]
- luteolin 7-O-glucoside + malonyl-CoA -> CoA + luteolin 7-O-glucoside 6''-O-malonylester (30% of the activity with apiin); Petroselinum crispum [Matern 1981]
- malonyl CoA + genistein 7-O-glucoside -> CoA + genistein 7-O-glucoside 6''-O-malonylester; Cicer arietinum [Koester 1984]
- malonyl-CoA + (-)-maackiain 3-O-beta-D-glucoside -> CoA + (-)-maackiain 3-O-(6-O-malonyl)-beta-D-glucoside; Cicer arietinum [Koester 1984]
- malonyl-CoA + 2',4,4'-trihydroxychalcone 4-O-glucoside -> CoA + 2',4,4'-trihydroxychalcone 4-O-glucoside 6''-O-malonylester; Cicer arietinum [Koester 1984]
- malonyl-CoA + 6,4'-dihydroxy-7-O-glucosyl isoflavone -> ? (assay at pH 8.0, 30°C); Medicago truncatula [Yu 2008]
- malonyl-CoA + biochanin A 7-O-glucoside -> CoA + biochanin A 7-O-glucoside-6''-O-malonylester; Cicer arietinum [Koester 1984]
- malonyl-CoA + biochanin A-beta-D-glucoside -> coenzyme A + biochanin A 7-O-(6-O-malonyl-beta-D-glucoside); Cicer arietinum [Koester 1984]
- malonyl-CoA + cyanidin 3,5-O-di-beta-D-glucoside -> ? (assay at pH 8.0, 30°C); Medicago truncatula [Yu 2008]
- malonyl-CoA + daidzein 7-O-glucoside -> CoA + daidzein 7-O-glucoside 6''-O-malonylester; Cicer arietinum, Glycine max [Koester 1984, Ahmad 2017]
- malonyl-CoA + daidzin -> ? (assay at pH 8.0, 30°C); Medicago truncatula [Yu 2008]
- malonyl-CoA + formononetin 7-O-glucoside -> ? (assay at pH 8.0, 30°C); Medicago truncatula [Yu 2008]
- malonyl-CoA + formononetin 7-O-glucoside -> CoA + formononetin 7-O-glucoside-6''-O-malonylester; Cicer arietinum [Koester 1984]
- malonyl-CoA + genistein 7-O-glucoside -> CoA + genistein 7-O-glucoside 6''-O-malonylester; Glycine max [Ahmad 2017]
- malonyl-CoA + genistin -> ? (assay at pH 8.0, 30°C); Medicago truncatula [Yu 2008]
- malonyl-CoA + glycitein 7-O-glucoside -> CoA + glycitein 7-O-glucoside 6''-O-malonylester; Glycine max [Ahmad 2017]
- malonyl-CoA + hyperoside -> ? (assay at pH 8.0, 30°C); Medicago truncatula [Yu 2008]
- malonyl-CoA + isoflavone -> ? (assay at pH 8.0, 30°C); Medicago truncatula [Yu 2008]
- malonyl-CoA + isoquercitrin -> ? (assay at pH 8.0, 30°C); Medicago truncatula [Yu 2008]
- malonyl-CoA + kaempferol 7-O-glucoside -> CoA + kaempferol 7-O-glucoside 6''-O-malonylester; Cicer arietinum [Koester 1984]
- malonyl-CoA + keracyanin -> ? (assay at pH 8.0, 30°C); Medicago truncatula [Yu 2008]
- malonyl-CoA + kuromanin -> ? (assay at pH 8.0, 30°C); Medicago truncatula [Yu 2008]
- malonyl-CoA + naringenin 7-O-glucoside -> ? (assay at pH 8.0, 30°C); Medicago truncatula [Yu 2008]
- malonyl-CoA + naringenin 7-O-neohesperidoside -> ? (assay at pH 8.0, 30°C); Medicago truncatula [Yu 2008]
- malonyl-CoA + orobol 7-O-glucoside -> CoA + orobol 7-O-glucoside 6''-O-malonylester; Cicer arietinum [Koester 1984]
- malonyl-CoA + pratensein 7-O-glucoside -> CoA + pratensein 7-O-glucoside 6''-O-malonylester; Cicer arietinum [Koester 1984]
- malonyl-CoA + rutin -> ? (assay at pH 8.0, 30°C); Medicago truncatula [Yu 2008]
- naringenin 7-O-glucoside + malonyl-CoA -> CoA + naringenin 7-O-glucoside 6''-O-malonylester (16% of the activity with apiin); Petroselinum crispum [Matern 1981]
- quercetagetin 7-O-glucoside + malonyl-CoA -> CoA + quercetagetin 7-O-glucoside 6''-O-malonylester; Cicer arietinum [Koester 1984]
- quercetin 3-O-glucoside + malonyl-CoA -> CoA + quercetin 3-O-glucoside 6''-O-malonylester (8% of the activity with apiin); Petroselinum crispum [Matern 1981]
- quercetin 7-O-glucoside + malonyl-CoA -> CoA + quercetin 7-O-glucoside 6''-O-malonylester; Cicer arietinum [Koester 1984]
- succinyl-CoA + biochanin A-beta-D-glucoside -> coenzyme A + biochanin A 7-O-(6-O-succinyl-beta-D-glucoside); Cicer arietinum [Koester 1984]

KM:
- 0.006 mM for malonyl-CoA; Petroselinum crispum [Matern 1981]
- 0.0063 mM for naringenin 7-O-neohesperidoside; Medicago truncatula [Yu 2008]
- 0.0078 mM for naringenin 7-O-neohesperidoside; Medicago truncatula [Yu 2008]
- 0.01 mM for apiin; Petroselinum crispum [Matern 1981]
- 0.0111 mM for malonyl-CoA; Medicago truncatula [Yu 2008]
- 0.0129 mM for glycitein 7-O-glucoside (pH 7.2, 30°C); Glycine max [Ahmad 2017]
- 0.0131 mM for glycitein 7-O-glucoside (pH 7.2, 30°C); Glycine max [Ahmad 2017]
- 0.014 mM for apigenin 7-O-glucoside; Petroselinum crispum [Matern 1981]
- 0.0183 mM for malonyl-CoA (cosubstrate genistein 7-O-glucoside, pH 7.2, 30°C); Glycine max [Ahmad 2017]
- 0.02 mM for luteolin 7-O-glucoside; Petroselinum crispum [Matern 1981]
- 0.023 mM for genistein 7-O-glucoside (pH 7.2, 30°C); Glycine max [Ahmad 2017]
- 0.024 mM for formononetin 7-O-glucoside; Cicer arietinum [Koester 1984]
- 0.0256 mM for malonyl-CoA (cosubstrate genistein 7-O-glucoside, pH 7.2, 30°C); Glycine max [Ahmad 2017]
- 0.0267 mM for genistein 7-O-glucoside (pH 7.2, 30°C); Glycine max [Ahmad 2017]
- 0.028 mM for naringenin 7-O-glucoside; Medicago truncatula [Yu 2008]
- 0.0301 mM for daidzein 7-O-glucoside (pH 7.2, 30°C); Glycine max [Ahmad 2017]
- 0.036 mM for Biochanin A-beta-D-glucoside; Cicer arietinum [Koester 1984]
- 0.0363 mM for daidzein 7-O-glucoside (pH 7.2, 30°C); Glycine max [Ahmad 2017]
- 0.0422 mM for malonyl-CoA; Medicago truncatula [Yu 2008]
- 0.048 mM for malonyl-CoA; Cicer arietinum [Koester 1984]
- 0.0512 mM for formononetin 7-O-glucoside; Medicago truncatula [Yu 2008]
- 0.054 mM for (-)-maackiain 3-O-beta-D-glucoside; Cicer arietinum [Koester 1984]
- 0.065 mM for daidzein 7-O-glucoside; Cicer arietinum [Koester 1984]
- 0.067 mM for kaempferol 7-O-glucoside; Cicer arietinum [Koester 1984]
- 0.0713 mM for naringenin 7-O-neohesperidoside; Medicago truncatula [Yu 2008]
- 0.088 mM for genistein 7-O-glucoside; Cicer arietinum [Koester 1984]
- 0.098 mM for pratensein 7-O-glucoside; Cicer arietinum [Koester 1984]
- 0.1004 mM for naringenin 7-O-glucoside; Medicago truncatula [Yu 2008]
- 0.101 mM for succinyl-CoA; Cicer arietinum [Koester 1984]
- 0.11 mM for 2',4,4'-trihydroxychalcone 4'-O-glucoside; Cicer arietinum [Koester 1984]
- 0.114 mM for genistin; Medicago truncatula [Yu 2008]
- 0.1148 mM for formononetin 7-O-glucoside; Medicago truncatula [Yu 2008]
- 0.1256 mM for naringenin 7-O-glucoside; Medicago truncatula [Yu 2008]
- 0.1314 mM for genistin; Medicago truncatula [Yu 2008]
- 0.16 mM for apigenin 7-O-glucoside; Cicer arietinum [Koester 1984]
- 0.3094 mM for genistin; Medicago truncatula [Yu 2008]
- 0.335 mM for quercetagetin 7-O-glucoside; Cicer arietinum [Koester 1984]
- 0.381 mM for quercetin 7-O-glucoside; Cicer arietinum [Koester 1984]
- 0.46 mM for orobol 7-O-glucoside; Cicer arietinum [Koester 1984]
- 0.47 mM for luteolin 7-O-glucoside; Cicer arietinum [Koester 1984]
- 0.5539 mM for malonyl-CoA; Medicago truncatula [Yu 2008]
- 0.736 mM for formononetin 7-O-glucoside; Medicago truncatula [Yu 2008]

kcat:
- 19.21 s-1 for malonyl-CoA (cosubstrate genistein 7-O-glucoside, pH 7.2, 30°C); Glycine max [Ahmad 2017]
- 29.6 s-1 for daidzein 7-O-glucoside (pH 7.2, 30°C); Glycine max [Ahmad 2017]
- 34.24 s-1 for daidzein 7-O-glucoside (pH 7.2, 30°C); Glycine max [Ahmad 2017]
- 40.95 s-1 for genistein 7-O-glucoside (pH 7.2, 30°C); Glycine max [Ahmad 2017]
- 56.4 s-1 for genistein 7-O-glucoside (pH 7.2, 30°C); Glycine max [Ahmad 2017]
- 66.65 s-1 for glycitein 7-O-glucoside (pH 7.2, 30°C); Glycine max [Ahmad 2017]
- 68.4 s-1 for glycitein 7-O-glucoside (pH 7.2, 30°C); Glycine max [Ahmad 2017]
- 8.1 s-1 for malonyl-CoA (cosubstrate genistein 7-O-glucoside, pH 7.2, 30°C); Glycine max [Ahmad 2017]

kcat/KM:
- 0.08 mM-1 s-1 for genistin; Medicago truncatula [Yu 2008]
- 0.0906 mM-1 s-1 for genistin; Medicago truncatula [Yu 2008]
- 0.1152 mM-1 s-1 for formononetin 7-O-glucoside; Medicago truncatula [Yu 2008]
- 0.2308 mM-1 s-1 for malonyl-CoA; Medicago truncatula [Yu 2008]
- 0.3365 mM-1 s-1 for formononetin 7-O-glucoside; Medicago truncatula [Yu 2008]
- 0.6249 mM-1 s-1 for naringenin 7-O-glucoside; Medicago truncatula [Yu 2008]
- 0.948 mM-1 s-1 for naringenin 7-O-glucoside; Medicago truncatula [Yu 2008]
- 1.01 mM-1 s-1 for naringenin 7-O-neohesperidoside; Medicago truncatula [Yu 2008]
- 1.52 mM-1 s-1 for formononetin 7-O-glucoside; Medicago truncatula [Yu 2008]
- 1.679 mM-1 s-1 for naringenin 7-O-neohesperidoside; Medicago truncatula [Yu 2008]
- 1150 mM-1 s-1 for daidzein 7-O-glucoside (pH 7.2, 30°C); Glycine max [Ahmad 2017]
- 1540 mM-1 s-1 for genistein 7-O-glucoside (pH 7.2, 30°C); Glycine max [Ahmad 2017]
- 2470 mM-1 s-1 for genistein 7-O-glucoside (pH 7.2, 30°C); Glycine max [Ahmad 2017]
- 3.2 mM-1 s-1 for naringenin 7-O-neohesperidoside; Medicago truncatula [Yu 2008]
- 3.89 mM-1 s-1 for naringenin 7-O-glucoside; Medicago truncatula [Yu 2008]
- 3.9 mM-1 s-1 for malonyl CoA; Medicago truncatula [Yu 2008]
- 3.952 mM-1 s-1 for malonyl-CoA; Medicago truncatula [Yu 2008]
- 440 mM-1 s-1 for malonyl-CoA (cosubstrate genistein 7-O-glucoside, pH 7.2, 30°C); Glycine max [Ahmad 2017]
- 5210 mM-1 s-1 for glycitein 7-O-glucoside (pH 7.2, 30°C); Glycine max [Ahmad 2017]
- 5610 mM-1 s-1 for glycitein 7-O-glucoside (pH 7.2, 30°C); Glycine max [Ahmad 2017]
- 6.57 mM-1 s-1 for genistin; Medicago truncatula [Yu 2008]
- 750 mM-1 s-1 for malonyl-CoA (cosubstrate genistein 7-O-glucoside, pH 7.2, 30°C); Glycine max [Ahmad 2017]
- 820 mM-1 s-1 for daidzein 7-O-glucoside (pH 7.2, 30°C); Glycine max [Ahmad 2017]

Specific activity:
- 0.0017 µmol/min/mg; Medicago truncatula [Yu 2008]
- 0.0058 µmol/min/mg; Medicago truncatula [Yu 2008]
- 0.05 µmol/min/mg; Medicago truncatula [Yu 2008]
- 7.515 µmol/min/mg; Cicer arietinum [Koester 1984]

Function:
- physiological function (transgenic hairy roots overexpressing IMaT1 have increased levels of malonyldaidzin and malonylgenistin. Knockdown of IMaT1 reduces malonyldaidzin and malonylgenistin contents, and affects other isoflavonoids differently); Glycine max [Ahmad 2017]
- physiological function (transgenic hairy roots overexpressing IMaT3 have increased levels of malonyldaidzin and malonylgenistin. Knockdown of IMaT3 reduces malonyldaidzin and malonylgenistin contents, and affects other isoflavonoids differently); Glycine max [Ahmad 2017]

Expression:
- down-regulated (decreased expression by copper treatment); Medicago truncatula [Yu 2008]
- down-regulated (decreased expression by drought stress); Medicago truncatula [Yu 2008]
- up-regulated (high expression in root and leaf, induced expression by copper treatment, slightly induced expression after elicitation of a root cell suspension culture by yeast elicitor); Medicago truncatula [Yu 2008]
- up-regulated (induced expression by drought stress and fungal infection); Medicago truncatula [Yu 2008]

Localisation:
- cytoplasm; Medicago truncatula [Yu 2008]
- cytosol; Glycine max [Ahmad 2017]
- endoplasmic reticulum; Glycine max [Ahmad 2017]
- nucleus; Medicago truncatula [Yu 2008]
- soluble; Petroselinum crispum [Matern 1981]

Source tissue:
- cell culture; Petroselinum crispum [Matern 1983, Matern 1981]
- leaf; Medicago truncatula [Yu 2008]
- root; Medicago truncatula [Yu 2008]
- root (4 days old); Cicer arietinum [Koester 1984]
- stem; Medicago truncatula [Yu 2008]

Post-translational modification:
- glycoprotein; Petroselinum crispum [Matern 1981]

Subunits:
- x * 50000, SDS-PAGE; Petroselinum crispum [Matern 1983]

Molecular weight:
- 112000 Da (gel filtration); Cicer arietinum [Koester 1984]
- 50000 Da (SDS-PAGE); Petroselinum crispum [Matern 1983]
- 50000 Da (gel filtration); Petroselinum crispum [Matern 1981]

pH optimum:
- 7.2 (substrates malonyl-CoA and genistin); Glycine max [Ahmad 2017]
- 7.5; Medicago truncatula [Yu 2008]
- 8; Cicer arietinum, Medicago truncatula [Koester 1984, Yu 2008]
- 8 (most active in Tris buffer); Petroselinum crispum [Matern 1981]

pH range:
- 6.5-9.5 (about 50% of activity maximum at pH 6.5 and 9.5); Cicer arietinum [Koester 1984]

Temperature optimum:
- 30 °C (assay at); Medicago truncatula [Yu 2008]
- 45-50 °C; Cicer arietinum [Koester 1984]

pH stability:
- acidic pH leads to rapid denaturation; Petroselinum crispum [Matern 1983]

Thermal stability:
- 60 °C (above 2 min, destroyed); Cicer arietinum [Koester 1984]

Stability:
- most stable in Tris buffer at pH 8, unstable to repeated freezing and thawing, dithioerythritol stabilizes; Cicer arietinum [Koester 1984]

Storage:
- -20°C, 10% glycerol, stable for 4 months; Cicer arietinum [Koester 1984]
- -70°C, partially purified enzyme is stable for several months, extensively purified enzyme loses 50% of activity within 2-3 days; Petroselinum crispum [Matern 1981]

Cloning:
- overexpression in Arabidopsis thaliana; Medicago truncatula [Yu 2008]

Purification:
- partial; Petroselinum crispum [Matern 1983]

Application:
- nutrition (health-promoting neutraceutical); Medicago truncatula [Yu 2008]

Enzyme: EC 2.3.1.115: isoflavone-7-O-beta-glucoside 6''-O-malonyltransferase.
Class: Transferases > Acyltransferases > Transferring groups other than aminoacyl groups
Synonyms: flavone/flavonol 7-O-beta-D-glucoside malonyltransferase, malonyl CoA:isoflavone 7-O-glucoside-6''-O-malonyltransferase, malonyl-CoA:flavone/flavonol 7-O-glucoside malonyltransferase, malonyl-coenzyme A:flavone/flavonol-7-O-glycoside malonyltransferase, malonyl-coenzyme A:isoflavone 7-O-glucoside-6''-malonyltransferase, malonyltransferase, flavone (flavonol) 7-O-glycoside, malonyltransferase, isoflavone 7-O-glucoside 6''-O-, MAT-7, MtMaT1, MtMaT2, MtMaT3
KEGG pathways: Flavone and flavonol biosynthesis; Isoflavonoid biosynthesis
MetaCyc pathways: apigenin glycosides biosynthesis; biochanin A conjugates interconversion; daidzein conjugates interconversion; formononetin conjugates interconversion; genistein conjugates interconversion; maackiain conjugates interconversion; medicarpin conjugates interconversion
Protein:
- chick pea; Cicer arietinum [Koester 1984]
- parsley; Petroselinum crispum [Matern 1983, Matern 1981]
- A0A1X9JQM7, A0A1Y9TFD9 (A0A1Y9TFD9: isoform IMaT3); Glycine max [Ahmad 2017]
- MAT1 (B4Y0U0), MAT3 (B4Y0U1), MAT2 (B4Y0U2); Medicago truncatula [Yu 2008]
Names used:
- IMaT1; Glycine max [Ahmad 2017]
- IMaT3; Glycine max [Ahmad 2017]
- isoflavone malonyltransferase; Glycine max [Ahmad 2017]
- malonyl CoA:isoflavone 7-O-glucoside-6''-O-malonyltransferase; Medicago truncatula [Yu 2008]
- MtMaT1; Medicago truncatula [Yu 2008]
- MtMaT2; Medicago truncatula [Yu 2008]
- MtMaT3; Medicago truncatula [Yu 2008]

References:
[Matern 1983] Matern, U.; Feser, C.; Hammer, D. Further characterization and regulation of malonyl-coenzyme A: flavonoid glucoside malonyltransferases from parsley cell suspension cultures (1983), Arch. Biochem. Biophys., 226, 206-217.
[Matern 1981] Matern, U.; Potts, J.R.M.; Hahlbrock, K. Two flavonoid-specific malonyltransferases from cell suspension cultures of Petroselinum hortense: partial purification and some properties of malonyl-coenzyme A: flavone/flavonol-7-O-glycoside malonyltransferase and malonyl-coenzyme A: flavonol-3-O-glucoside malonyltransferase (1981), Arch. Biochem. Biophys., 208, 233-241.
[Koester 1984] Koester, J.; Bussmann, R.; Barz, W. Malonyl-coenzyme A:isoflavone 7-O-glucoside-6-O-malonyltransferase from roots of chick pea (Cicer arietinum L.) (1984), Arch. Biochem. Biophys., 234, 513-521.
[Yu 2008] Yu, X.; Chen, M.; Liu, C. Nucleocytoplasmic-localized acyltransferases catalyze the malonylation of 7-O-glycosidic (iso)flavones in Medicago truncatula (2008), Plant J., 55, 382-396.
[Ahmad 2017] Ahmad, M.Z.; Li, P.; Wang, J.; Rehman, N.U.; Zhao, J. Isoflavone malonyltransferases GmIMaT1 and GmIMaT3 differently modify isoflavone glucosides in soybean (Glycine max) under various stresses (2017), Front. Plant Sci., 8, 735 .